MNXR149515: R06341

Reaction: gibberellin A12 aldehyde = gibberellin A14 aldehyde
Not balanced or not checked.
Compounds:
- gibberellin A12 aldehyde (MNXM525869; chebi:57432), C20H27O3, charge -1, SMILES C=C1C[C@]23C[C@H]1CC[C@H]2[C@]1(C)CCC[C@@](C)(C(=O)[O-])[C@H]1[C@@H]3C=O
- gibberellin A14 aldehyde (MNXM5767; chebi:143960), C20H27O4, charge -1, SMILES C=C1C[C@]23C[C@H]1CC[C@H]2[C@]1(C)CC[C@H](O)[C@@](C)(C(=O)[O-])[C@H]1[C@@H]3C=O

The same reaction in each source database:
- ModelSEED rxn04214 (R06341): Gibberellin A12 aldehyde = Gibberellin A14 aldehyde
